Organism: Homo sapiens
Category: Drug Action

## Compounds and other labels in the diagram
Tirofiban

Pathway: Tirofiban Drug Metabolism Action Pathway (PW144884)